Combination of metformin and SGLT2 inhibitor
KEGG drug group DG03034

Class:
  Antidiabetic agent
  DG02044  Hypoglycemic agent

Members:
  D10586  Dapagliflozin and metformin  <US>
  D10587  Canagliflozin and metformin  <US>
  D10752  Empagliflozin and metformin  <US>
  D11067  Ertugliflozin and metformin  <US>
